RHEA:66844: asperterpenoid A + reduced [NADPH--hemoprotein reductase] + O2 = asperterpenoid C + oxidized [NADPH--hemoprotein reductase] + H2O + H(+)

Left side:
- asperterpenoid A [asperterpenoid A(1−)]: CHEBI:167512; formula C25H37O3, charge -1; SMILES CC(C)[C@H]1CC[C@@]2(C)CC[C@]3(CO)CC4=C(C(=O)[O-])CC[C@H]4[C@]4(C)C[C@@H]4[C@H]3[C@H]12
- reduced [NADPH--hemoprotein reductase]: GENERIC:11964; reactive part FMNH2 (CHEBI:57618)
- O2 [dioxygen]: CHEBI:15379; formula O2, charge 0; SMILES O=O
Right side:
- asperterpenoid C [asperterpenoid C(1−)]: CHEBI:167514; formula C25H37O4, charge -1; SMILES CC(C)[C@H]1C[C@@H](O)[C@@]2(C)CC[C@]3(CO)CC4=C(C(=O)[O-])CC[C@H]4[C@]4(C)C[C@@H]4[C@H]3[C@H]12
- oxidized [NADPH--hemoprotein reductase]: GENERIC:11965; reactive part FMN (CHEBI:58210)
- H2O [water]: CHEBI:15377; formula H2O, charge 0; SMILES O
- H(+) [hydron]: CHEBI:15378; formula H, charge 1; SMILES [H+]
Reaction SMILES (left to right): [H][C@]12C[C@@]1(C)[C@]1([H])CCC(C(=O)[O-])=C1C[C@@]1(CO)CC[C@]3(C)CC[C@H](C(C)C)[C@@]3([H])[C@@]12[H].CC1=C(C)C=C2C(=C1)NC1=C(NC(=O)NC1=O)N2C[C@H](O)[C@H](O)[C@H](O)COP(=O)([O-])[O-].O=O>>[H][C@]12C[C@@]1(C)[C@]1([H])CCC(C(=O)[O-])=C1C[C@@]1(CO)CC[C@]3(C)[C@H](O)C[C@H](C(C)C)[C@@]3([H])[C@@]12[H].CC1=C(C)C=C2C(=C1)/N=C1/C(=O)[N-]C(=O)N=C1N2C[C@H](O)[C@H](O)[C@H](O)COP(=O)([O-])[O-].[H]O[H].[H+]
Status: approved, chemically balanced.

Enzymes curated in Swiss-Prot (1 proteins, 1 organisms):
- Talaromyces wortmannii (Penicillium wortmannii): astA, Cytochrome P450 monooxygenase astA (A0A3Q9FEJ4; physiological direction left-to-right; experimental; PMID:30548032)

Literature: PMID:30548032
